MNXR145771: Nucleoside diphosphatase dGDP

Reaction: H(+) (MNXM1) + dGMP (MNXM736654) + phosphate (MNXM9) = dGDP (MNXM436) + H2O (WATER)
Mass and charge balanced.
Compounds:
- H(+) (MNXM1; mnx:PROTON), H, charge 1, SMILES [H+]
- dGMP (MNXM736654; chebi:57673), C10H12N5O7P, charge -2, SMILES NC1=NC2=C(N=CN2[C@H]2C[C@H](O)[C@@H](COP(=O)([O-])[O-])O2)C(=O)N1
- phosphate (MNXM9; chebi:43474), HO4P, charge -2, SMILES [H]OP(=O)([O-])[O-]
- dGDP (MNXM436; chebi:58595), C10H12N5O10P2, charge -3, SMILES NC1=NC2=C(N=CN2[C@H]2C[C@H](O)[C@@H](COP(=O)([O-])OP(=O)([O-])[O-])O2)C(=O)N1
- H2O (WATER; mnx:WATER), H2O, charge 0, SMILES [H]O[H]
EC numbers: 3.1.3.5 (5'-nucleotidase); 3.6.1.55 (8-oxo-dGTP diphosphatase); 3.6.1.6 (nucleoside diphosphate phosphatase)

The same reaction in each source database:
- BiGG NDP4 (Nucleoside diphosphatase dGDP): DGMP C10H12N5O7P + H+ + Phosphate = DGDP C10H12N5O10P2 + H2O H2O
- MetaCyc RXN-14218: dGDP + H2O = dGMP + phosphate + H+
- Rhea 64940: dGDP + H2O = dGMP + phosphate + H(+)
- SABIO-RK 13970: H2O + dGDP = Phosphate + dGMP
- ModelSEED rxn09517 (NDPase; ADPase; CDPase; GDPase; IDPase; NUCLEOSIDE-DIPHOSPHATASE-RXN.c.metaexp.DGDP_DGMP; UDPase; adenosine diphosphatase; adenosinepyrophosphatase; guanosine 5'-diphosphatase; guanosine diphosphatase; inosine 5'-diphosphatase; inosine diphosphatase; nucleoside 5'-diphosphatase; nucleoside diphosphate phosphatase; nucleoside diphosphate phosphohydrolase; nucleoside-diphosphatase; nucleoside-diphosphatase (dGDP); nucleoside-diphosphate phosphohydrolase; thiaminpyrophosphatase; type B nucleoside diphosphatase; type L nucleoside diphosphatase; uridine 5'-diphosphatase; uridine diphosphatase): H2O + dGDP = Phosphate + 2 H+ + dGMP
